Pathway figure: The Bacillus subtilis tetramethylpyrazine metabolic pathway under solid‐state fermentation conditions in Chinese liquor‐making (Wu & Xu, )
Paper: The complete genome sequence of the thermophilic bacterium Laceyella sacchari FBKL4.010 reveals the basis for tetramethylpyrazine biosynthesis in Moutai‐flavor Daqu. Dounan Li, et al. Microbiologyopen. 2019 Dec;8(12):e922. PMC6925174, F3

Caption: The Bacillus subtilis tetramethylpyrazine metabolic pathway under solid‐state fermentation conditions in Chinese liquor‐making (Wu & Xu, ). Bold arrows with solid lines are the major reactions taking place during tetramethylpyrazine formation. Arrows with dotted lines indicate branched metabolic pathways. Red circles and green circles indicate the confirmed and unconfirmed genes encoding key enzymes in this study, respectively. ALS, acetolactate synthase; ALDC, α‐acetolactate decarboxylase; NOD, the enzyme catalytic oxidative decarboxylation; BDH, 2,3‐butanediol dehydrogenase; ADH, amino acid dehydrogenase; AcCoA, acetyl coenzyme A; EMP, Embden–Meyerhof pathway; TCA, tricarboxylic acid cycle. The letter S indicates nonenzymatic spontaneous condensation reactions
